Reaction: spermidine (MNXM124) + CO2 (MNXM13) = H(+) (MNXM1) + carboxyspermidine (MNXM741438)
Mass and charge balanced.
Compounds:
- spermidine (MNXM124; chebi:57834), C7H22N3, charge 3, SMILES [NH3+]CCCC[NH2+]CCC[NH3+]
- CO2 (MNXM13; chebi:16526), CO2, charge 0, SMILES O=C=O
- H(+) (MNXM1; mnx:PROTON), H, charge 1, SMILES [H+]
- carboxyspermidine (MNXM741438; chebi:65072), C8H21N3O2, charge 2, SMILES [NH3+]CCCC[NH2+]CC[C@H]([NH3+])C(=O)[O-]

The same reaction in each source database:
- KEGG: Carboxyspermidine <=> Spermidine + CO2
- Rhea: carboxyspermidine + H(+) = spermidine + CO2

Names: carboxyspermidine carboxy-lyase (spermidine-forming); carboxynorspermidine decarboxylase
EC numbers: 4.1.1.96 (carboxynorspermidine decarboxylase)
Source identifiers: KEGG R09081, Rhea 34095
MetaNetX MNXR153279
